Pathway figure: Chemical reactions triggered by Δ9-fatty acyl-CoA desaturase, EC:1.14.19.1, also known as Stearoyl-CoA-desaturases (SCD), introducing a double bond and thus affecting lipid metabolism
Paper: Lipid metabolism offers anticancer treatment by regulating ferroptosis. Michele Carbone, et al. Cell Death Differ. 2019 Dec;26(12):2516-2519. PMC7224363, F1
Automatic matches of the figure's words to Homo sapiens gene names (unchecked): FAS, FZD4, LRP6, APC, AXIN1, CTNNB1, BAP1, GPX4, HMGCR

Caption: a Chemical reactions triggered by Δ9-fatty acyl-CoA desaturase, EC:1.14.19.1, also known as Stearoyl-CoA-desaturases (SCD), introducing a double bond and thus affecting lipid metabolism. b Crystal structure of SCD1. PDB file 4YMK. c Inhibition of SCD1 induces cell death via ferroptosis by impinging on lipid metabolism. Indeed, ferroptosis and SCD1 enzymatic action share a number of lipid mediators, linking the two phenomena. At the same time it acts on cancer stem cells by regulating the autocrine Wnt pathway and the hippo pathway, shown on the intracellular right side, as well as by regulating apoptotic programmed cell death, not shown. Both actions contribute to the regulation of different stages of cancer progression, as highlighted on the far right. See main text for details. ACC acetyl-CoA carboxylase, FAS fatty acids synthase, GGPP geranylgeranyl pyrophosphate, GG-transferase geranylgeranyl transferase, HMGCR HMG CoA-reductase, PL phospholipids, TAG triacylglycerols, YAP Yes associated protein, TAZ transcriptional co-activator with PDZ binding motif (tafazzin), TEAD TEA domain transcription factor 1, GSH glutathione, PE phosphatidylethanolamine, PUFA polyunsaturated fatty acyl chains, GPX4 glutathione peroxidase 4, ROS reactive oxygen species, SCD1 steroyl CoA desaturase 1
